Relations of Homo sapiens PNMA6F in Comparative Toxicogenomics Database, through Pathway Commons

PNMA6F is affected by benzo[e]pyrene [PMID 30157460]; methapyrilene [PMID 30157460].